enviPath rule [2-halo]Maleylacetate derivative + tetrahalo-cis,cis-Muconate + [mono-, di-, or tri-halo]cis,cis-Muconate derivative + 3,5-Dichloro-2-methylmuconate > Succinate + Malonate + 2-Methyl-3-oxoadipate: [#8-:14]-[#6:1](=[O:15])\[#6:2]([H])=[#6:3]([H])/[#6:4](=[#6:5]([H])\[#6:6](-[#8-:8])=[O:7])/[#6](-[#8-])=O>>[#8-:14]-[#6:1](=[O:15])-[#6:2]-[#6:3]-[#6:4](-[#8-])=O.[#6:5]-[#6:6](-[#8-:8])=[O:7]

[#8-:14]-[#6:1](=[O:15])\[#6:2]([H])=[#6:3]([H])/[#6:4](=[#6:5]([H])\[#6:6](-[#8-:8])=[O:7])/[#6](-[#8-])=O
[#8-:14]-[#6:1](=[O:15])-[#6:2]-[#6:3]-[#6:4](-[#8-])=O.[#6:5]-[#6:6](-[#8-:8])=[O:7]